SH3BGR (Homo sapiens): relations recorded in Comparative Toxicogenomics Database
Gene-to-gene relations here were derived automatically, often by joining two papers through a shared chemical. They need not mean that one gene acts on the other.

SH3BGR has its expression controlled by NOG [PMID 27188386].
SH3BGR is affected by 17beta-estradiol [PMID 14699072]; Copper [PMID 20971185]; Tetrachlorobisphenol A [PMID 31326446]; acrylamide [PMID 32763439]; aflatoxin B1 [PMID 22100608, 30157460]; avobenzone [PMID 31016361]; benzo[a]pyrene [PMID 27901495, 30157460]; bisphenol A [PMID 29161229, 32145629, 37244401, 37567409]; carbamazepine [PMID 25979313]; cyclosporin A [PMID 20106945, 27989131]; dorsomorphin [PMID 27188386]; doxorubicin [PMID 29803840, 30031762]; entinostat [PMID 27188386]; ethyl methanesulfonate [PMID 23649840]; hydroquinone [PMID 31256213]; lead(0) [PMID 28903495]; methyl methanesulfonate [PMID 23649840]; nickel atom [PMID 24768652, 25583101]; octadecanoic acid [PMID 32347412]; quercetin [PMID 21632981]; sunitinib [PMID 31533062]; triclosan [PMID 30510588]; tunicamycin [PMID 29453283]; valproic acid [PMID 17963808, 23179753, 24383497, 24935251, 25192806, 25979313 and 3 more]; vorinostat [PMID 27188386].